One subsystem of OptFlux repository model AraGEM, a genome-scale metabolic model of Arabidopsis thaliana: 8 reactions and 5 genes.

reaction | equation | compartment | EC | gene rule | PMID
thiamin pyrophosphokinase, putative | ATP_c + Thiamin_c -> AMP_c + Thiamin diphosphate_c | cytosol | 2.7.6.2 | - | -
apyrase (APY1) | Thiamin diphosphate_c + H2O_c -> Thiamin monophosphate + Orthophosphate_c | cytosol | 3.6.1.15 | APY1 [AT3G04080] or APY2 [AT5G18280] | -
thiamin pyrophosphokinase, putative | ATP_c + Thiamin diphosphate_c -> ADP_c + Thiamin triphosphate | cytosol | 2.7.4.15 | - | -
thiamine biosynthesis family protein / thiC family protein | Aminoimidazole ribotide -> 4-Amino-5-hydroxymethyl-2-methylpyrimidine | cytosol | - | - | -
hydroxyethylthiazole kinase family protein | ATP_c + 5-(2-Hydroxyethyl)-4-methylthiazole -> ADP_c + 4-Methyl-5-(2-phosphoethyl)-thiazole | cytosol | 2.7.1.50 | AT3G24030 | -
thiamin biosynthesis protein, putative | 2-Methyl-4-amino-5-hydroxymethylpyrimidine diphosphate + 4-Methyl-5-(2-phosphoethyl)-thiazole -> Pyrophosphate_c + Thiamin monophosphate | cytosol | 2.5.1.3 | TH1 [AT1G22940] | -
thiamin biosynthesis protein, putative | ATP_c + 4-Amino-2-methyl-5-phosphomethylpyrimidine -> ADP_c + 2-Methyl-4-amino-5-hydroxymethylpyrimidine diphosphate | cytosol | 2.5.1.3 | TH1 [AT1G22940] | -
ATNFS1/ATNIFS1/NFS1/NIFS1 (ARABIOPSIS THALIANA NITROGEN FIXATION S HOMOLOG 1); cysteine desulfurase/ transaminase | C15811 + L-Cysteine -> C15812 + L-Alanine_c | cytosol | 2.8.1.7 | NFS1 [AT5G65720] | -

Subsystem: Thiamine metabolism